Diagrammatic representation of hypothesized molecular mechanism of LH signaling dysfunction in PCOS women modified from []
Translational Insight Into Polycystic Ovary Syndrome (PCOS) From Female Monkeys with PCOS-like Traits. D.H. Abbott, et al. Curr Pharm Des. ;22(36):5625-5633. PMC5673087, F3

Diagrammatic representation of hypothesized molecular mechanism of LH signaling dysfunction in PCOS women modified from []. Each asterisk indicates a molecule also identified in the most significant signaling pathway or gene network from DNA methylation analyses of visceral adipose from infant and adult T-exposed female monkeys [].

Automatic matches of the figure's words to Homo sapiens gene names (unchecked): INSR, FSHR, DENND1A, RAB5B, HMGA2, YAP1, TOX3, GATA6, CYP17A1, CYP11A1, NF1
